Organism: Vibrio cholerae serotype O1 (strain ATCC 39315 / El Tor Inaba N16961)

Sub-pathway: N-acetyl-alpha-D-glucosamine 1-phosphate from alpha-D-glucosamine 6-phosphate (route II)
Step 2 of 2: Bifunctional protein GlmU, gene glmU (VC_2762), UniProt Q9KNH7, EC 2.7.7.23, 2.3.1.157
  alpha-D-glucosamine 1-phosphate + acetyl-CoA = N-acetyl-alpha-D-glucosamine 1-phosphate + CoA + H(+) [RHEA:13725]
  N-acetyl-alpha-D-glucosamine 1-phosphate + UTP + H(+) = UDP-N-acetyl-alpha-D-glucosamine + diphosphate [RHEA:13509]
  Cofactors: Mg(2+)
  Location: Cytoplasm
  Evidence for the pathway: by sequence model

Sub-pathway: UDP-N-acetyl-alpha-D-glucosamine from N-acetyl-alpha-D-glucosamine 1-phosphate
Step 1 of 1: Bifunctional protein GlmU, gene glmU (VC_2762), UniProt Q9KNH7, EC 2.7.7.23, 2.3.1.157
  alpha-D-glucosamine 1-phosphate + acetyl-CoA = N-acetyl-alpha-D-glucosamine 1-phosphate + CoA + H(+) [RHEA:13725]
  N-acetyl-alpha-D-glucosamine 1-phosphate + UTP + H(+) = UDP-N-acetyl-alpha-D-glucosamine + diphosphate [RHEA:13509]
  Cofactors: Mg(2+)
  Location: Cytoplasm
  Evidence for the pathway: by sequence model

Pathway: UDP-N-acetyl-alpha-D-glucosamine biosynthesis (nucleotide-sugar biosynthesis) in Vibrio cholerae serotype O1 (strain ATCC 39315 / El Tor Inaba N16961).
